NAD+ metabolism at the host–virus interface
NAD+ metabolism at the host–virus interface. Prince Jhandai, et al. J Gen Virol. 2026;107(6). PMC13292451, F3

NAD+ metabolism and viral responses during coronavirus and influenza virus infection. (a) Coronavirus infection: viral entry reduces cellular NAD+ levels through an increase in NAD+-consuming enzymes, including PARP9, 12 and 14; SIRT1 and 5; and CD38. Viral NSP14 interacts with SIRT5, influencing host antiviral signalling. SIRT2 activity modulates the cGAS-STING pathway and contributes to antiviral defence. NAD+ depletion contributes to altered calcium signalling via CD38, leading to reactive oxygen species (ROS) production. ROS and NAD+ modulation affect NF-κB and NLRP3 inflammasome pathways, resulting in changes to IFN-β production. Overall, coronavirus infection leads to complex host NAD+ alterations, oxidative stress and immune signalling changes. (b) Influenza virus entry similarly reduces NAD+ levels through enhancing NAD+ consumption and impairs glucose-6-phosphate dehydrogenase (G6PD) activity, resulting in NADPH depletion and increased ROS accumulation. PARP1 has a context-dependent role. It inhibits IFNAR resulting in decreased IFN response, helping viruses, and it also mediates ADP-ribosylation of host and viral proteins and exerts antiviral effects. However, the viral NS1 protein antagonizes PARP1-mediated ADP-ribosylation. PARP11 negatively regulates type I IFN (IFN-I) signalling through ADP-ribosylation–dependent modulation of β-TrCP, leading to reduced IFNAR stability and dampened downstream signalling. PARP7 also functions as a suppressor of IFN-I production, limiting antiviral responses. Tankyrase-mediated ADP-ribosylation of AXIN1 promotes its proteasomal degradation, contributing to proviral signalling through suppression of IFN-1 responses and STAT1 activity. In contrast, PARP9 acts as a positive regulator of IFN signalling by enhancing IFN-stimulated gene (ISG) expression, thereby promoting antiviral defence. PARP13, ZAPS and ZAPL restrict influenza virus replication by targeting viral proteins (PB2 and PA) and viral mRNA for degradation. SIRT1 modulates IFN-I signalling and neutrophil responses, influencing NF-κB pathways and antiviral defence in the lung. Abbreviations: ROS, reactive oxygen species; NAD+, nicotinamide adenine dinucleotide; PARPs, poly (ADP-ribose) polymerases; SIRT, sirtuins; NF-κB, nuclear factor kappa-light-chain-enhancer of activated B cells; NLRP3, NOD-like receptor family pyrin domain containing 3; cGAS, cyclic GMP-AMP synthase

Text mining of the figure suggests these Homo sapiens genes: G6PD, PARP12, PARP1, PARP11, CGAS, AXIN1, SIRT1, CD38, MICE, PARP9, SIRT2, NLRP3, STAT1
